Pathway figure: Synthesis pathway of adipic acid, L-2,4-DHB reported in recent literature
Paper: Computational tools for nonnatural pathway design: Algorithms, applications, and challenges. Yushuo Liu, et al. Biodes Res. 2025 Sep;7(3). PMC12709947, F6

Caption: The synthesis pathway of adipic acid, L-2,4-DHB reported in recent literature. (A) The reverse degradation pathway of adipic acid in E. coli [86]. (B) Nonnatural synthetic pathway from L-malate to L-2,4-DHB [87]
